MNXR113476: 4-methylaminobutanoate methylamidohydrolase

Reaction: succinate semialdehyde (MNXM172) + methylamine (MNXM255) + H2O2 (MNXM732620) = 4-(methylamino)butanoate (MNXM6103) + O2 (MNXM735438) + H2O (WATER)
Mass and charge balanced.
EC numbers: 1.5.3.21 (4-methylaminobutanoate oxidase (methylamine-forming))

The same reaction in each source database:
- KEGG R10101 (4-methylaminobutanoate methylamidohydrolase; 4-methylaminobutanoate:oxygen oxidoreductase (methylamine-forming)): 4-Methylaminobutyrate + Oxygen + H2O <=> Succinate semialdehyde + Methylamine + Hydrogen peroxide
- MetaCyc RXN-13065: 4-methylaminobutanoate + H2O + dioxygen => succinate semialdehyde + methylamine + hydrogen peroxide
- Rhea 33915: 4-(methylamino)butanoate + O2 + H2O = succinate semialdehyde + methylamine + H2O2
- ModelSEED rxn40005 (4-methylaminobutanoate methylamidohydrolase; 4-methylaminobutanoate:oxygen oxidoreductase (methylamine-forming)): H2O + O2 + 4-Methylaminobutyrate = H2O2 + Methanamine + 4-Oxobutanoate
